MNXR151279: 1-tetradecanoyl-sn-glycerol 3-phosphate O-acyltransferase (n-C14:0)

Reaction: 1-tetradecanoyl-sn-glycerol 3-phosphate (MNXM1371573) + myristoyl-[acyl-carrier protein] (MNXM728548) = 1,2-ditetradecanoyl-sn-glycerol 3-phosphate (MNXM737416) + ACP (MNXM740696)
Not balanced or not checked.
EC numbers: 2.3.1.51 (1-acylglycerol-3-phosphate O-acyltransferase)

The same reaction in each source database:
- ModelSEED rxn08084 (1-tetradecanoyl-sn-glycerol 3-phosphate O-acyltransferase (n-C14:0); AGPAT140): H+ + Myristoyl-ACP + 1-tetradecanoyl-sn-glycerol 3-phosphate = ACP + 1,2-ditetradecanoyl-sn-glycerol 3-phosphate
